Gibberellin A14 (cpd08656) in ModelSEED biochemistry

formula C20H26O5, charge -2, mass 346.0; SMILES C=C1C[C@]23C[C@H]1CC[C@H]2[C@]1(C)CC[C@H](O)[C@@](C)(C(=O)[O-])[C@H]1[C@@H]3C(=O)[O-]; InChIKey NJEWNTGSXKRWKA-MJPABCAUSA-L

Synonyms: GA14

KEGG C11858; MetaCyc CPD-6228; ChEBI 143961

Formed in:
- Gibberellin A12 => Gibberellin A14 (rxn04206)
- Gibberellin A14 aldehyde => Gibberellin A14 (rxn04212)
- O2 + 2-Oxoglutarate + Gibberellin A12 => CO2 + Succinate + Gibberellin A14 (rxn24171, EC 1.14.11.-)
- NADPH + O2 + Gibberellin A14 aldehyde => H2O + NADP + Gibberellin A14 (rxn24175, EC 1.14.11.-)
- O2 + Gibberellin A14 aldehyde + Reduced flavin <=> H2O + 2 H+ + Gibberellin A14 + Flavin (rxn41755)
- O2 + 2-Oxoglutarate + Gibberellin A14 aldehyde => CO2 + Succinate + H+ + Gibberellin A14 (rxn54935)
Consumed in:
- Gibberellin A14 => Gibberellin A37 open lactone (rxn04197)
- O2 + 2-Oxoglutarate + Gibberellin A14 => CO2 + Succinate + Gibberellin A37 open lactone (rxn24319, EC 1.14.11.-)
- NADPH + O2 + Gibberellin A14 => NADP + CO2 + 4 H+ + Gibberellin A4 (rxn24332, EC 1.14.-.-)
- NADPH + O2 + Gibberellin A14 => NADP + CO2 + GA4 (rxn30910)
- 4 O2 + Gibberellin A14 + 4 Reduced flavin <=> 6 H2O + CO2 + 3 H+ + Gibberellin A4 + 4 Flavin (rxn47071)